Text mining of the figure suggests these Homo sapiens genes: MEF2C, FLT3, MTOR, ERG, ALK

Caption: Schematic of MEF2C::FLT3 fusion protein with mitogen-activated protein kinase (MAPK) pathway and anaplastic lymphoma kinase (ALK). We hypothesize MEF2C::FLT3 fusion protein activates MAPK pathway (and possibly other pathways) and ALK receptor resulting in overexpression of ALK protein. Alectinib targets MEF2C::FLT3 fusion protein; thus, inhibits activation of MAPK pathway and ALK receptor activation
Paper: Diffuse cutaneous ALK-immunoreactive histiocytosis with MEF2C::FLT3 fusion. Sanjana Likki, et al. JAAD Case Rep. 2025 Nov;65(NA). PMC12595125, F4
Pathway figure: MEF2C::FLT3 fusion protein with mitogen-activated protein kinase (MAPK) pathway and anaplastic lymphoma kinase (ALK)
